Ramp3 (MGI:MGI:1860292)
Organism: Mus musculus
Type: Gene Ontology causal activity model

Annotated activities:
- Ramp3 has coreceptor activity [direct assay: PMID 10854696]
- Ramp3 acts causally upstream of or within G protein-coupled receptor signaling pathway [physical interaction: PMID 10854696]